Pentose phosphate pathway in Synechococcus sp. (strain CC9902)

Class: Carbohydrate degradation

Sub-pathway: D-ribose 5-phosphate from D-ribulose 5-phosphate (non-oxidative stage)
Step 1 of 1: Ribose-5-phosphate isomerase A, gene rpiA (Syncc9902_0601), UniProt Q3AZA8, EC 5.3.1.6
  aldehydo-D-ribose 5-phosphate = D-ribulose 5-phosphate [RHEA:14657]
  Evidence for the pathway: by sequence model
